Organism: Drosophila yakuba (Fruit fly)

Sub-pathway: protein N(6)-(lipoyl)lysine from octanoyl-[acyl-carrier-protein]
Step 2 of 2: Lipoyl synthase 1, mitochondrial, gene Las1, UniProt B4IUG3, EC 2.8.1.8
  [[Fe-S] cluster scaffold protein carrying a second [4Fe-4S](2+) cluster] + N(6)-octanoyl-L-lysyl-[protein] + 2 oxidized [2Fe-2S]-[ferredoxin] + 2 S-adenosyl-L-methionine + 4 H(+) = [[Fe-S] cluster scaffold protein] + N(6)-[(R)-dihydrolipoyl]-L-lysyl-[protein] + 4 Fe(3+) + 2 hydrogen sulfide + 2 5'-deoxyadenosine + 2 L-methionine + 2 reduced [2Fe-2S]-[ferredoxin] [RHEA:16585]
  Cofactors: [4Fe-4S] cluster
  Location: Mitochondrion
  Function: Catalyzes the radical-mediated insertion of two sulfur atoms into the C-6 and C-8 positions of the octanoyl moiety bound to the lipoyl domains of lipoate-dependent enzymes, thereby converting the octanoylated domains into lipoylated derivatives.
  Evidence for the pathway: by sequence model
Step 2 of 2: Lipoyl synthase 2, mitochondrial, gene Las2, UniProt B4PF83, EC 2.8.1.8
  [[Fe-S] cluster scaffold protein carrying a second [4Fe-4S](2+) cluster] + N(6)-octanoyl-L-lysyl-[protein] + 2 oxidized [2Fe-2S]-[ferredoxin] + 2 S-adenosyl-L-methionine + 4 H(+) = [[Fe-S] cluster scaffold protein] + N(6)-[(R)-dihydrolipoyl]-L-lysyl-[protein] + 4 Fe(3+) + 2 hydrogen sulfide + 2 5'-deoxyadenosine + 2 L-methionine + 2 reduced [2Fe-2S]-[ferredoxin] [RHEA:16585]
  Cofactors: [4Fe-4S] cluster
  Location: Mitochondrion
  Evidence for the pathway: by sequence model

Pathway: protein lipoylation via endogenous pathway (protein modification) in Drosophila yakuba (Fruit fly).
